Curated chemical-gene interactions, Comparative Toxicogenomics Database
Organism: organism not stated

Interactions in context:
- the compound results in increased activity of [IGF1R protein mutant form binds to INSR protein mutant form] (PMID 29330302)

Compound: AP 21967 (MeSH C539629)
